Citrate metabolic pathway in resting cells of Lb
Ca2+-Citrate Uptake and Metabolism in Lactobacillus casei ATCC 334. Pablo Mortera, et al. Appl Environ Microbiol. 2013 Aug;79(15):4603-4612. PMC3719530, F3

Citrate metabolic pathway in resting cells of Lb. casei ATCC 334. The metabolic scheme is based on the product profile obtained when resting cells of Lb. casei were allowed to convert 2 mM citrate in the presence of Ca2+ (). Indicated are the relative fluxes through the different parts of the scheme following pyruvate. Note the formation of acetate from citrate in the citrate lyase reaction. CT, citrate transporter; CL, citrate lyase; OAD, membrane-bound oxaloacetate decarboxylase; ALS, α-acetolactate synthase; ALD, α-acetolactate decarboxylase; ACP, acetylphosphatase; POX, pyruvate oxidase.
